Delta-14-steroids (cpd36104) in ModelSEED biochemistry

formula C19H29R, charge 0; SMILES *C1CC=C2C3CCC4CCCCC4(C)C3CCC21C

Synonyms: a Delta(14) steroid; a delta14steroid

MetaCyc Delta-14-steroids; ChEBI 138031

Formed in:
- O2 + Reduced flavin + 14a-formylsteroids <=> H2O + Formate + 2 H+ + Flavin + Delta-14-steroids (rxn44456)
- 3 O2 + 3 Reduced flavin + 14-alpha-methylsteroids <=> 4 H2O + Formate + 4 H+ + 3 Flavin + Delta-14-steroids (rxn45992)
- 3 O2 + 14-alpha-methylsteroids + 3 reduced [NADPH--hemoprotein reductase] <=> 4 H2O + Formate + 4 H+ + Delta-14-steroids + 3 oxidized [NADPH--hemoprotein reductase] (rxn53623)
- 3 O2 + 5 H+ + 14-alpha-methylsteroids + 6 reduced [2Fe-2S]-[ferredoxin] <=> 4 H2O + Formate + Delta-14-steroids + 6 oxidized [2Fe-2S]-[ferredoxin] (rxn54151)
- O2 + 14a-formylsteroids + reduced [NADPH--hemoprotein reductase] <=> H2O + Formate + 2 H+ + Delta-14-steroids + oxidized [NADPH--hemoprotein reductase] (rxn56456)
- 3 O2 + 5 H+ + 6 Reduced-ferredoxins + 14-alpha-methylsteroids <=> 4 H2O + Formate + 6 Oxidized-ferredoxins + Delta-14-steroids (rxn58790)
- O2 + H+ + 2 Reduced-ferredoxins + 14a-formylsteroids <=> H2O + Formate + 2 Oxidized-ferredoxins + Delta-14-steroids (rxn59659)